S-adenosylmethioninaminium (Homo sapiens): relations recorded in Recon X
The pairs below are inferred automatically from reactions and complexes. Any citations are for those, not for the pair itself.

S-adenosylmethioninaminium is produced from S-adenosyl-L-methionine [PMID 2460457].
S-adenosylmethioninaminium is used to produce 5'-S-methyl-5'-thioadenosine [PMID 2069720, 7546290, 8343131]; spermidine(3+) [PMID 2069720, 8343131]; spermine(4+) [PMID 7546290].
S-adenosylmethioninaminium reacts with 1,4-butanediammonium [PMID 2069720, 8343131]; spermidine(3+) [PMID 7546290].